Tritriacontane-16,18-dione
KEGG compound C08394
Also called: N-Tritriacontane-16,18-dione

[Properties]
  Formula: C33H64O2
  Exact mass: 492.4906
  Mol weight: 492.86

[Classification]
  Lipids > FA  Fatty acyls > FA12 Oxygenated hydrocarbons

[Cross-references]
  CAS: 24514-86-1
  PubChem: 10590
  LIPIDMAPS: LMFA12000007
  KNApSAcK: C00001271
  NIKKAJI: J202.667H
